Antiviral Responses in Cancer: Boosting Antitumor Immunity Through Activation of Interferon Pathway in the Tumor Microenvironment
Antiviral Responses in Cancer: Boosting Antitumor Immunity Through Activation of Interferon Pathway in the Tumor Microenvironment. Glauco Akelinghton Freire Vitiello, et al. Front Immunol. 2021;12:782852. PMC8674309, F1

Activation of IFN-I/III response by viral sensing through PRRs. Sensing of viral molecules by plasma membrane (TRL4), endosomal (TLR3, 7, 8 and 9) or cytosolic (RLRs and cGAS) PRRs activate signaling pathways culminating in the expression of pro-inflammatory cytokines (IL-1β, IL-6, IL-18 and TNFα) by NF-κB, AP-1 and IRF5 transcription factors and of IFN-I and IFN-III by IRF3 and IRF7 (left). IFNs act though transmembrane receptors to activate STAT1, STAT2 and IRF9. This complex then translocates to the nucleus to govern the expression of several interferon-stimulated genes (right), which mediate an antiviral state leading to cell apoptosis, cytostasis, antigen presentation and expression of viral restricting factors. Created with BioRender.com.

Candidate Homo sapiens genes, from OCR of the figure and alias matching: TLR2, TLR4, MYD88, IRAK4, IRAK1, IRAK2, JUN, TRAF6, TAB2, TAB3, IRF5, TLR9, TLR7, RELA, TLR3, TRAF3, TBK1, IL1B, IL18, IL6, MAVS, IRF3, CGAS, IFNAR2, IRF9, STAT1, IFNAR1, TYK2, IL10RB, IFNLR1, JAK1
Candidate Mus musculus genes, from OCR of the figure and alias matching: Tlr2, Tlr4, Myd88, Irak4, Irak1, Irak2, Jun, Traf6, Tab2, Tab3, Irf5, Tlr9, Tlr7, Rela, Tlr3, Traf3, Tbk1, Il1b, Il18, Il6, Mavs, Irf3, Cgas, Ifnar2, Irf9, Stat1, Ifnar1, Tyk2, Il10rb, Ifnlr1, Stat2, Jak1
